Organism: Pseudomonas aeruginosa PAO1
Source: PAMDB

## Proteins
conserved hypothetical protein (PA4692); hypothetical protein (PA4691)

## Metabolites
H2O; sulfite; sulfate

Pathway: sulfite oxidation I (sulfite oxidoreductase) (PWY-5276)